Oxypyrithiamine
KEGG compound C21112
Also called: 1-(4-Hydroxy-2-methylpyrimid-5-ylmethyl)-3-(2-hydroxyethyl)-2-methylpyridinium

## Properties
- Formula: C14H18N3O2
- Exact mass: 260.1399
- Mol weight: 260.31

## Cross-references
- PubChem: 312642081
